Fanconi anemia
Organism: Homo sapiens
Source: UniProt keyword, keyword

Members (21):
1. BRCA1, BRCA2, BRIP1, ERCC4, FANCA, FANCB, FANCC, FANCD2, FANCE, FANCF, FANCG, FANCI, FANCL, MAD2L2, PALB2, RAD51, RAD51C, RFWD3, SLX4, UBE2T, XRCC2